IMP biosynthesis via de novo pathway in Rhizorhabdus wittichii (strain DSM 6014 / CCUG 31198 / JCM 15750 / NBRC 105917 / EY 4224 / RW1) (Sphingomonas wittichii)

Class: Purine metabolism

Sub-pathway: 5-amino-1-(5-phospho-D-ribosyl)imidazole-4-carboxamide from 5-amino-1-(5-phospho-D-ribosyl)imidazole-4-carboxylate
Step 1 of 2: Phosphoribosylaminoimidazole-succinocarboxamide synthase, gene purC (Swit_0102), UniProt A5V2F8, EC 6.3.2.6
  5-amino-1-(5-phospho-D-ribosyl)imidazole-4-carboxylate + L-aspartate + ATP = (2S)-2-[5-amino-1-(5-phospho-beta-D-ribosyl)imidazole-4-carboxamido]succinate + ADP + phosphate + 2 H(+) [RHEA:22628]
  Evidence for the pathway: by sequence model
